Organism: Bacillus subtilis 168
Source: SubtiWiki

Genes in order:
1. rpsJ (BSU_01150): ribosomal protein S10 (uS10)
2. rplC (BSU_01160): ribosomal protein L3 (uL3)
3. rplD (BSU_01170): ribosomal protein L4 (uL4)
4. rplW (BSU_01180): ribosomal protein L23 (uL23)
5. rplB (BSU_01190): ribosomal protein L2 (uL2)
6. rpsS (BSU_01200): ribosomal protein S19 (uS19)
7. rplV (BSU_01210): ribosomal protein L22 (uL22)
8. rpsC (BSU_01220): ribosomal protein S3 (uS3)
9. rplP (BSU_01230): ribosomal protein L16
10. rpmC (BSU_01240): ribosomal protein L29 (uL29)
11. rpsQ (BSU_01250): ribosomal protein S17 (uS17)
12. rplN (BSU_01260): ribosomal protein L14 (uL14)
13. rplX (BSU_01270): ribosomal protein L24 (uL24)
14. rplE (BSU_01280): ribosomal protein L5 (uL5)
15. rpsN (BSU_01290): ribosomal protein S14 (uS14)
16. rpsH (BSU_01300): ribosomal protein S8 (uS8)
17. rplF (BSU_01310): ribosomal protein L6 (uL6)
18. rplR (BSU_01320): ribosomal protein L18 (uL18)
19. rpsE (BSU_01330): ribosomal protein S5 (uS5)
20. rpmD (BSU_01340): ribosomal protein L30 (uL30)
21. rplO (BSU_01350): ribosomal protein L15 (uL15)
22. secY (BSU_01360): preprotein translocase subunit
23. adk (BSU_01370): adenylate kinase
24. map (BSU_01380): methionine aminopeptidase
25. ybzG (BSU_01389)
26. infA (BSU_01390): initiation factor IF-1
27. rpmJ (BSU_01400): ribosomal protein L36 (bL36)
28. rpsM (BSU_01410): ribosomal protein S13 (uS13)
29. rpsK (BSU_01420): ribosomal protein S11 (uS11)
30. S56 (new_148755_148930): intergenic region
31. rpoA (BSU_01430): RNA polymerase alpha subunit
32. rplQ (BSU_01440): ribosomal protein L17 (bL17)

Sigma factor: sigA
Negative regulation: stringent response

Operon: rpsJ to rplQ operon
